# KREMEN1
Type: protein
Organism: Homo sapiens
Identifier: Q96MU8
Protein name: Kremen protein 1

Curated causal relations that act on it:
- DKK1 (Dickkopf-related protein 1) up-regulates KREMEN1 by binding.
  Evidence (PMID 12050670; Homo sapiens): Dkk1 has been shown to inhibitwnt by binding to and antagonizing lrp5/6. Here we show that the transmembrane proteins kremen1 and kremen2 are high-affinity dkk1 receptors that functionally cooperate with dkk1 to blockwnt/betBeta-catenin. Kremen2 forms a ternary complex with dkk1 and lrp6, and induces rapid endocytosis and removal of thewntreceptor lrp6 from the plasma membrane.